Type: protein
Organism: Homo sapiens

Curated causal relations that act on it:
- NTN4 (Netrin-4) up-regulates [this protein] by binding.
  Evidence (PMID 12598531; Homo sapiens): The unc5hs are axon guidance receptors that mediate netrin-1-dependent chemorepulsion, and dependence receptors that mediate netrin-1-independent apoptosis.
- PRKCA (Protein kinase C alpha type) down-regulates the quantity of [this protein] by phosphorylation at Ser352 (TSGFQPVsIKPSKAD), Ser532 (EPSPDSWsLRLKKQS).
  Evidence (PMID 16554470; Rattus norvegicus, hippocampal cell line): We show that protein interacting with C-kinase 1 (PICK1) recruits activated protein kinase Cα (PKCα) to MycUNC5A at the plasma membrane, stimulating its endocytosis. We identify two PKCα phosphorylation sites at serines 408 and 587, as well as dileucine internalization motifs, which are required for this endocytosis.

Regulated entity: UNC5A
Identifier: Q6ZN44
Protein name: Netrin receptor UNC5A